ZNF789: pathway-derived functional interactions
Reactome functional interaction network. Organism: Homo sapiens.

ZNF789 is acted on by [expression control] SP2, SPI1, USF1.